Gemfibrozil
Mus musculus, Comparative Toxicogenomics Database, MeSH D015248

Gemfibrozil results in increased expression of mRNA:
- Abca1, Nr1h3, Ppara, Ppard, Pparg (PMID 19201410)
- Scd1 (PMID 8790349)
- Socs3 (PMID 22685291)

Gemfibrozil affects the localization of protein:
- Akt1, Klf4 (PMID 22685291)
- Nr1i3 (PMID 17962186)

Gemfibrozil results in increased expression of protein:
- Abca1 (PMID 19201410)
- Socs3 (PMID 22685291)

Gemfibrozil results in increased phosphorylation of protein:
- Akt1, Klf4 (PMID 22685291)

Gemfibrozil results in increased activity of protein:
- Cat (PMID 20953357)

Gemfibrozil results in decreased activity of protein:
- Cftr (PMID 15289377)

Gemfibrozil results in decreased methylation of promoter:
- Myc (PMID 11857776)

Interactions in context:
- Gemfibrozil promotes the reaction [APOA1 protein results in increased secretion of Lipids] (PMID 19201410)
- [Buthionine Sulfoximine co-treated with Lovastatin co-treated with Gemfibrozil] results in increased expression of GPT protein (PMID 30853469)
- Gemfibrozil inhibits the reaction [Lipopolysaccharides results in increased secretion of IL12B protein] (PMID 15968640)
- Gemfibrozil inhibits the reaction [Lipopolysaccharides results in increased secretion of IL1B protein] (PMID 15968640)
- 2-(4-morpholinyl)-8-phenyl-4H-1-benzopyran-4-one inhibits the reaction [Gemfibrozil affects the localization of KLF4 protein] (PMID 22685291)
- KLF4 mRNA affects the reaction [Gemfibrozil results in increased expression of SOCS3 mRNA] (PMID 22685291)
- KLF4 mRNA affects the susceptibility to Gemfibrozil (PMID 22685291)
- [Buthionine Sulfoximine co-treated with Lovastatin co-treated with Gemfibrozil] results in increased expression of LCN2 mRNA (PMID 30853469)
- [Buthionine Sulfoximine co-treated with Lovastatin co-treated with Gemfibrozil] results in increased expression of MIR133B mRNA (PMID 30853469)
- [Buthionine Sulfoximine co-treated with Lovastatin co-treated with Gemfibrozil] results in increased expression of MIR206 mRNA (PMID 30853469)
- NR1H3 protein affects the susceptibility to Gemfibrozil (PMID 19201410)
- Gemfibrozil binds to and results in increased activity of PPARA protein (PMID 15968640, 20953357)
- PPARA gene mutant form inhibits the reaction [Gemfibrozil results in increased abundance of tauromuricholic acid] (PMID 24385052)
- PPARA protein affects the susceptibility to Gemfibrozil (PMID 19201410, 24385052)
- [Buthionine Sulfoximine co-treated with Lovastatin co-treated with Gemfibrozil] results in increased expression of S100A8 mRNA (PMID 30853469)
- [Buthionine Sulfoximine co-treated with Lovastatin co-treated with Gemfibrozil] results in increased expression of S100A9 mRNA (PMID 30853469)
- 2-(4-morpholinyl)-8-phenyl-4H-1-benzopyran-4-one inhibits the reaction [Gemfibrozil results in increased expression of SOCS3 mRNA] (PMID 22685291)
- 2-(4-morpholinyl)-8-phenyl-4H-1-benzopyran-4-one inhibits the reaction [Gemfibrozil results in increased expression of SOCS3 protein] (PMID 22685291)
- Wortmannin inhibits the reaction [Gemfibrozil results in increased expression of SOCS3 mRNA] (PMID 22685291)
- Wortmannin inhibits the reaction [Gemfibrozil results in increased expression of SOCS3 protein] (PMID 22685291)
- Gemfibrozil inhibits the reaction [Lipopolysaccharides results in increased secretion of TNF protein] (PMID 15968640)

Effects on cell and tissue processes:
- [Gemfibrozil binds to and affects the activity of PPARA protein] which affects bile acid metabolic process, in Liver (PMID 24385052)
- Gemfibrozil inhibits the reaction [[9-cis-retinal results in increased cellular response to high light intensity] which results in increased cell death], in Photoreceptor Cells, Cell Line (PMID 24519941)
- [Gemfibrozil binds to and affects the activity of PPARA protein] which affects phospholipid homeostasis, in Liver (PMID 24385052)
